Biosynthesis of incarnatapeptin A, incarnatapeptin B, dentigerumycin F, dentigerumycin G in Streptomyces incarnatus

Organism: Streptomyces incarnatus (NCBI taxon 665007)
Biosynthetic class: PKS; NRPS, Type I
Locus: CP011498.1, positions 89920-146076
Annotation: completeness unknown, quality questionable.

Compounds
incarnatapeptin A: C35H58N8O12, 782.4174 Da; SMILES CC(C)[C@H](O)[C@H](NC(=O)[C@@](C)(O)C12CCC([C@@H](C)O1)[C@@H](C)O2)C(=O)N1NCCC[C@@H]1C(=O)N(O)[C@@H](C)C(=O)N1NCCC[C@@H]1C(=O)N1NCCC[C@H]1C(=O)O; bioactivity: Cytotoxicity; structure evidence: NMR [doi:10.1021/acs.orglett.0c00818]; MS/MS [doi:10.1021/acs.orglett.0c00818]; database ids npatlas:NPA028578
incarnatapeptin B: C39H63N9O13, 865.4545 Da; SMILES CC(C)[C@@H]1OC(=O)[C@H]([C@@H](C)O)NC(=O)[C@@H]2CCCNN2C(=O)[C@H]2CCCNN2C(=O)[C@H](C)N(O)C(=O)[C@H]2CCCNN2C(=O)[C@H]1NC(=O)[C@@](C)(O)C12CCC([C@@H](C)O1)[C@@H](C)O2; bioactivity: Cytotoxicity; structure evidence: NMR [doi:10.1021/acs.orglett.0c00818]; MS/MS [doi:10.1021/acs.orglett.0c00818]; database ids npatlas:NPA028579
dentigerumycin F: C35H61N9O11, 783.4491 Da; SMILES CC[C@H]1CC[C@](O)([C@](C)(O)C(=O)N[C@H](C(=O)N2NCCC[C@@H]2C(=O)N(O)[C@@H](C)C(=O)N2NCCC[C@@H]2C(=O)N2NCCC[C@H]2C(N)=O)[C@@H](O)C(C)C)O[C@@H]1C; bioactivity: Cytotoxicity; structure evidence: NMR [doi:10.1016/j.tetlet.2022.153688]; MS/MS [doi:10.1016/j.tetlet.2022.153688]; database ids npatlas:NPA033424
dentigerumycin G: C35H60N8O12, 784.4331 Da; SMILES CC[C@H]1CC[C@](O)([C@](C)(O)C(=O)N[C@H](C(=O)N2NCCC[C@@H]2C(=O)N(O)[C@@H](C)C(=O)N2NCCC[C@@H]2C(=O)N2NCCC[C@H]2C(=O)O)[C@@H](O)C(C)C)O[C@@H]1C; bioactivity: Cytotoxicity; structure evidence: NMR [doi:10.1016/j.tetlet.2022.153688]; MS/MS [doi:10.1016/j.tetlet.2022.153688]; database ids npatlas:NPA033425

Genes, in cluster order
ABB07_39125 (AKJ15826.1; 2597 aa, + strand): peptide synthetase. predicted role: biosynthetic; domain order Condensation_LCL - AMP-binding - PCP - Epimerization - TIGR01720 - Cglyc - AMP-binding - PCP
ABB07_39130 (AKJ15827.1; 2588 aa, + strand): peptide synthetase. predicted role: biosynthetic; domain order Condensation_LCL - AMP-binding - PCP - Epimerization - TIGR01720 - Condensation_DCL - AMP-binding - PCP
ABB07_39135 (AKJ15828.1; 1295 aa, + strand): peptide synthetase. predicted role: biosynthetic; domain order Condensation_LCL - AMP-binding - PCP - Thioesterase
ABB07_39140 (AKJ15829.1; 1262 aa, + strand): peptide synthetase. predicted role: biosynthetic; domain order Condensation_LCL - AMP-binding - PCP - Thioesterase
ABB07_39145 (AKJ15830.1; 244 aa, + strand): thioesterase. predicted role: biosynthetic, additional; domain order Thioesterase
ABB07_39150 (AKJ15831.1; 323 aa, + strand): ABC transporter. predicted role: transport
ABB07_39155 (AKJ15894.1; 241 aa, + strand): ABC transporter permease. predicted role: transport
ABB07_39160 (AKJ15832.1; 86 aa, + strand): hypothetical protein. predicted role: biosynthetic, additional; domain order PCP
ABB07_39165 (AKJ15833.1; 416 aa, + strand): cytochrome P450. predicted role: biosynthetic, additional; domains p450
ABB07_39170 (AKJ15834.1; 245 aa, + strand): thioesterase. predicted role: biosynthetic, additional; domain order Thioesterase
ABB07_39175 (AKJ15895.1; 1027 aa, + strand): modular polyketide synthase. predicted role: biosynthetic; domain order PKS_KS(Hybrid-KS) - PKS_AT - PKS_PP
ABB07_39180 (AKJ15835.1; 1858 aa, + strand): type I polyketide synthase. predicted role: biosynthetic; domain order PKS_Docking_Nterm - PKS_KS(Modular-KS) - PKS_AT - PKS_DH - PKS_KR - PKS_PP
ABB07_39185 (AKJ15836.1; 2194 aa, + strand): Type I polyketide synthase. predicted role: biosynthetic; domain order PKS_Docking_Nterm - PKS_KS(Modular-KS) - PKS_AT - PKS_DH - PKS_ER - PKS_KR - ACP - PKS_Docking_Cterm
ABB07_39190 (AKJ15837.1; 1036 aa, + strand): acyl transferase. predicted role: biosynthetic; domain order PKS_KS(Modular-KS) - PKS_AT - PKS_PP
ABB07_39195 (AKJ15896.1; 1043 aa, + strand): non ribosomal peptide synthetase. predicted role: biosynthetic; domain order Condensation_Starter - AMP-binding - PCP
ABB07_39200 (AKJ15838.1; 452 aa, + strand): NADPH:quinone reductase. predicted role: biosynthetic, additional; domain order PKS_ER
ABB07_39205 (AKJ15839.1; 329 aa, + strand): 3-oxoacyl-ACP synthase. predicted role: biosynthetic, additional; domains fabH
ABB07_39210 (AKJ15840.1; 294 aa, + strand): 3-hydroxybutyryl-CoA dehydrogenase. predicted role: biosynthetic, additional
ABB07_39215 (AKJ15841.1; 252 aa, - strand): hypothetical protein. predicted role: biosynthetic, additional; domain order Thioesterase
ABB07_39220 (AKJ15842.1; 499 aa, - strand): hypothetical protein. predicted role: biosynthetic, additional

References: PMID 32283033, doi:10.1021/acs.orglett.0c00818, doi:10.1016/j.tetlet.2022.153688, doi:10.1186/1741-7007-8-109